PCDHGA10: pathway-derived functional interactions
Reactome functional interaction network. Organism: Homo sapiens.

PCDHGA10 is acted on by [catalysis, same complex, shared input] CTNNB1.
PCDHGA10 is functionally linked, without direction, to [same complex, shared input] ACTA1, ACTA2, ACTB, ACTBL2, ACTC1, ACTG1, ACTG2, CTNNA2.
PCDHGA10 is functionally linked, without direction, to [same complex] CTNNA1, CTNNA3, CTNNAL1.
PCDHGA10 is functionally linked, without direction, to [shared input] CDH1, CDH10, CDH11, CDH12, CDH13, CDH15, CDH16, CDH17, CDH18, CDH19, CDH20, CDH22, CDH23, CDH24, CDH3, CDH4, CDH5, CDH6, CDH7, CDH8, CDH9, CDHR1, CDHR2, CELSR1, CELSR2, CELSR3, DCHS1, FAT1, FAT2, PCDH1, PCDH10, PCDH11X, PCDH11Y, PCDH12, PCDH15, PCDH20, PCDH7, PCDH8, PCDH9, PCDHA1, PCDHA10, PCDHA11, PCDHA12, PCDHA13, PCDHA2, PCDHA3, PCDHA4, PCDHA5, PCDHA6, PCDHA7, PCDHA8, PCDHA9, PCDHAC1, PCDHAC2, PCDHB1, PCDHB10, PCDHB11, PCDHB12, PCDHB13, PCDHB14, PCDHB15, PCDHB16, PCDHB2, PCDHB3, PCDHB4, PCDHB5, PCDHB6, PCDHB7, PCDHB8, PCDHGA1, PCDHGA11, PCDHGA12, PCDHGA2, PCDHGA3, PCDHGA5, PCDHGA6, PCDHGA7, PCDHGA8, PCDHGB1, PCDHGB2, PCDHGB4, PCDHGB6, PCDHGB7, PCDHGC3, PCDHGC4, PCDHGC5.